# RIPK3
Type: protein
Organism: Homo sapiens
Identifier: Q9Y572
Protein name: Receptor-interacting serine/threonine-protein kinase 3

Targets:
RIPK3 up-regulates GLUD1 by binding. PMID 19632174
RIPK3 up-regulates PYGL by binding. PMID 19632174
RIPK3 up-regulates the activity of DLD by phosphorylation at Thr135. PMID 29358703
RIPK3 up-regulates the activity of MLKL by phosphorylation at Thr357, Ser358, Ser360. PMID 24012422
RIPK3 up-regulates the activity of OGDC (complex) by phosphorylation. PMID 29358703
RIPK3 up-regulates the activity of PDH (complex) by phosphorylation. PMID 29358703
RIPK3 up-regulates the activity of RIPK1 by phosphorylation. PMID 24535827
RIPK3 up-regulates the activity of RIPK3 by phosphorylation at Thr182. PMID 29883609
RIPK3 down-regulates the activity of TRIM28 by phosphorylation at Ser473. PMID 34419074